Pathway figure: Evolution and function of red pigmentation in land plants
Paper: Evolution and function of red pigmentation in land plants. Kevin M Davies, et al. Ann Bot. 2022 Nov 1;130(5):613-636. PMC9670752, F9

Caption: Schematic of the biosynthetic pathway to betacyanins and betaxanthins. Enzymes shown are the cytochrome P450 enzymes CYP76AD1 and CYP76AD6, DOPA 4,5-dioxygenase (DODA), cyclo-DOPA 5-O-glucosyltransferase (cDOPA5GT) and betanidin 5-O-glucosyltransferase (Betanidin 5GT). The condensation reactions to form betacyanin and betaxanthin pigments occur spontaneously (shown as dashed lines).
